A KEGG ortholog group

## Reactions catalysed
GDP-mannose + 3-Phospho-D-glycerate <=> GDP + 2-(alpha-D-Mannosyl)-3-phosphoglycerate (R05768)

## Pathways
Fructose and mannose metabolism (map00051)
Metabolic pathways (map01100)

## Functional classification
KEGG Orthology (KO) > Brite Hierarchies > Protein families: metabolism > Glycosyltransferases
Enzymes > 2. Transferases > 2.4  Glycosyltransferases > 2.4.1  Hexosyltransferases > 2.4.1.217  this ortholog
Glycosyltransferases > Others > Glycosylglycerate
Glycosyltransferase reactions [br08203.html] > Mannosyltransferase reactions

Name of this ortholog: mannosyl-3-phosphoglycerate synthase
KEGG ortholog K05947
EC: 2.4.1.217

## Cross-references
GO: 0050504

## References
Empadinhas N et al. Pathway for the synthesis of mannosylglycerate in the hyperthermophilic archaeon Pyrococcus horikoshii. Biochemical and genetic characterization of key enzymes. J Biol Chem 276:43580-8 (2001) doi:10.1074/jbc.M108054200
